Organism: Mus musculus
Assembly: Heterotrimer.

Components:
- Lamb3 (Laminin subunit beta-3, UniProt Q61087), 1 copy
- Lamc2 (Laminin subunit gamma-2, UniProt Q61092), 1 copy
- Lama3 (Laminin subunit alpha-3, UniProt Q61789-2), 1 copy

Evidence: biological system reconstruction evidence based on inference from background scientific knowledge used in manual assertion (ECO:0005547)
References: PMID 17453709

Complex: Laminin-332 complex variant A
Complex Portal accession: CPX-3012
Also called: ladsin; LM-5A; LM-3A32; LM-332; Laminin-5 complex; epiligrin; kalinin; nicein

Major component of basment membranes which binds to cells via a high affinity, cell-surface receptor. Role in the attachment, migration and organization of cells into tissues during embryonic development by interacting with other extracellular matrix components. Laminin-5 is thought to be involved in cell adhesion via integrin alpha-3/beta-1 in focal adhesion and integrin alpha-6/beta-4 in hemidesmosomes, signal transduction via tyrosine phosphorylation of pp125-FAK and p80, differentiation of keratinocytes.

Properties: Complex glycoprotein, consisting of three different polypeptide chains (alpha, beta, gamma), which are bound to each other by disulfide bonds into a cross-shaped molecule comprising one long and three short arms with globules at each end. Laminin-332 variant B (CPX-3164) only differs from this complex by the length of the alpha chain isoform.

Gene Ontology: regulation of embryonic development (GO:0045995); regulation of cell adhesion (GO:0030155); laminin-5 complex (GO:0005610); extracellular matrix structural constituent (GO:0005201); regulation of cell migration (GO:0030334)